1-Aminocyclopropane-1-carboxylate degradation pathway (EAWAG Biocatalysis/Biodegradation Database)

1-Aminocyclopropane-1-carboxylate Pathway Map
1-Aminocyclopropane-1-carboxylate (ACP) is a natural product found in plant tissues. It is a key intermediate in the biosynthesis of ethylene, a fruit-ripening hormone in plants. Overripening of fruits may cause economic implications. Control of ethylene biosynthesis may delay this.
It has been found that several microorganisms such as the bacterium Pseudomonas sp. ACP and the yeast Williopsis saturnus contain ACP deaminase and degrade ACP to 2-oxobutanoate and ammonia (Walsh et al., 1981). This may be a way to reduce ethylene synthesis and delay fruit ripening.
Organisms known to start this pathway: Pseudomonas sp. ACP; Williopsis saturnus.

Reactions in order from the starting compound:
1. 1-Aminocyclopropane-1-carboxylate + H2O => 2-Oxobutanoate + NH3; catalysed by 1-aminocyclopropane-1-carboxylate deaminase (EC 3.5.99.7); rule bt0306: Cyclopropanecarboxylate derivative to Crotonate derivative; rule bt0391: primary Imine to Aldehyde; reference: Walsh C, Pascal RA Jr, Johnston M, Raines R, Dikshit D, Krantz A, Honma M. Biochemistry (1981) 20(26): 7509-19.
2. 2-Oxobutanoate + CoA + Oxidizedferredoxin => Propanoyl-CoA + CO2 + Reducedferredoxin; catalysed by 2-oxobutyrate synthase (EC 1.2.7.2); rule bt0082: 2-Ketocarboxylate to Carboxylate + CO2; reference: Bush RS, Sauer FD. Biochem J (1976) 157(2): 325-31.

Text map:
     1-Aminocyclopropane-1-carboxylate
            Pseudomonas sp. ACP
            Williopsis saturnus
                     |
                     |
                     | 1-aminocyclopropane-
                     | 1-carboxylate deaminase
                     |
                     |
                     v                      Methionine and
              2-Oxobutanoate <----from the Threonine Pathway
                     |
                     |
                     | 2-oxobutyrate synthase
                     |
                     |
                     v
               Propanoyl-CoA
                     |
                     |
                     |
                     |
                     |
                     v
                Intermediary
                 Metabolism
                   (KEGG)